EC 3.4.17.8: muramoylpentapeptide carboxypeptidase (BRENDA) (part 2 of 2)
Reaction: cleavage of the bond UDP-N-acetylmuramoyl-L-alanyl-D-gamma-glutamyl-6-carboxy-L-lysyl-D-alanyl-/-D-alanine

Protein in Enterococcus gallinarum BM4174: bifunctional enzyme with activities of EC 3.4.17.8 and 3.4.13.22 [Podmore 2002]
Substrates and products in Enterococcus gallinarum BM4174: no substrate: UDP-N-acetylmuramoyl-L-alanyl-D-gamma-glutamyl-L-lysyl-D-alanyl-D-serine [Podmore 2002]; UDP-N-acetylmuramoyl-L-alanyl-D-gamma-glutamyl-L-lysyl-D-alanyl-D-alanine + H2O -> UDP-N-acetylmuramoyl-L-alanyl-D-gamma-glutamyl-L-lysyl-D-alanine + D-alanine [Podmore 2002]

Protein in Escherichia coli MG1655: studied in [Varma 2007]
Natural substrates and products in Escherichia coli MG1655: the enzyme is involved in cell wall formation, overview [Varma 2007]

Protein in Mycolicibacterium smegmatis ATCC 700084: MSMEG_2432 (A0QV34), MSMEG_2433 (A0QV35) [Pandey 2018]

References:
[Podmore 2002] Podmore, A.H.B.; Reynolds, P.E. Purification and characterization of VanXYc, a D,D-dipeptidase/D,D-carboxypeptidase in vancomycin-resisitant Enterococcus gallinarium BM4174 (2002), Eur. J. Biochem., 269, 2740-2746.
[Varma 2007] Varma, A.; de Pedro, M.A.; Young, K.D. FtsZ directs a second mode of peptidoglycan synthesis in Escherichia coli (2007), J. Bacteriol., 189, 5692-5704.
[Pandey 2018] Pandey, S.; Pal, S.; N, G.; Bansal, A.; Mallick, S.; Ghosh, A. Two DD-carboxypeptidases from Mycobacterium smegmatis affect cell surface properties through regulation of peptidoglycan cross-linking and glycopeptidolipids (2018), J. Bacteriol., 200, e00760 .